pyruvate fermentation to acetate I (MetaCyc pathway; reactions matched in BKMS-react)

- pyruvate synthase (EC 1.2.7.1); 2-oxoacid oxidoreductase (ferredoxin) (EC 1.2.7.11); 3-methyl-2-oxobutanoate dehydrogenase (ferredoxin) (EC 1.2.7.7): pyruvate + CoA + oxidized ferredoxin = acetyl-CoA + CO2 + reduced ferredoxin + 2 H+
   note: natural substrates, generic, protein
   ids: KEGG R01196; MetaCyc PYRUFLAVREDUCT-RXN; BRENDA BR29433
Gene names in square brackets are Swiss-Prot proteins with that EC number.